Kinetic measurements of one enzymatic reaction
Homo sapiens: beta-carotene 15,15'-monooxygenase (EC 1.13.11.63), BCO1 (Q9HAY6). Source: Biochemical properties of purified recombinant human beta-carotene 15,15'-monooxygenase (PMID 11960992).
  forward direction; rate law Michaelis-Menten; recombinant; pH 8, 37 °C; Vmax 1.733e-07 ± 5.5e-08 mol s^-1 g^-1, concentration(beta-Carotene) 2.5e-07 to 3.2e-05 M, concentration(unknown compound) 0.0025 mg/ml, kcat/Km(beta-Carotene) 1550 M^-1 s^-1, kcat 0.011 s^-1, Km(beta-Carotene) 7.1e-06 ± 1.8e-06 M
Mus musculus: beta-carotene 15,15'-monooxygenase (EC 1.13.11.63), Bco1 (Q9JJS6). Source: Identification, expression, and substrate specificity of a mammalian beta-carotene 15,15'-dioxygenase (PMID 11092891).
  forward direction; recombinant; pH 8, 37 °C; concentration(unknown compound) 0.025 mg/ml, Km(beta-Carotene) 6e-06 M, Vmax 6e-10 mol s^-1 g^-1, concentration(beta-Carotene) 0 to 3e-05 M

Reaction: O2 + beta-Carotene <-> 2 all-trans-Retinal (SABIO-RK)